MNXR112441: dimethylallyl-diphosphate:naringenin 8-dimethylallyltransferase

Reaction: diphosphate (MNXM11) + sophoraflavanone B (MNXM732931) = dimethylallyl diphosphate (MNXM132) + (2S)-naringenin (MNXM738152)
Mass and charge balanced.
EC numbers: 2.5.1.70 (naringenin 8-dimethylallyltransferase)

The same reaction in each source database:
- KEGG R08951 (dimethylallyl-diphosphate:naringenin 8-dimethylallyltransferase): Dimethylallyl diphosphate + Naringenin <=> Diphosphate + Sophoraflavanone B
- MetaCyc 2.5.1.70-RXN: prenyl diphosphate + (2S)-naringenin => diphosphate + sophoraflavanone B
- Rhea 15433: (2S)-naringenin + dimethylallyl diphosphate = sophoraflavanone B + diphosphate
- ModelSEED rxn14264 (dimethylallyl-diphosphate:naringenin 8-dimethylallyltransferase; N8DT; R08951; naringenin 8-dimethylallyltransferase): DMAPP + Naringenin = PPi + H+ + Flavaprenin
- ModelSEED rxn17649 (N8DT; 2.5.1.70-RXN.d; dimethylallyl-diphosphate:naringenin 8-dimethylallyltransferase; naringenin 8-dimethylallyltransferase): DMAPP + Naringenin = PPi + H+ + Flavaprenin
